Reaction: 2 O2 + Eicosapentaenoic acid + Reduced acceptor <-> Unknown + H2O + Acceptor (SABIO-RK)

Homo sapiens: prostaglandin-endoperoxide synthase (EC 1.14.99.1), PTGS2 (P35354). Source: Divergent cyclooxygenase responses to fatty acid structure and peroxide level in fish and mammalian prostaglandin H synthases (PMID 16770009).
  Eicosapentaenoic acid + O2 + Reduced acceptor => H2O + Acceptor + Unknown; rate law Michaelis-Menten; recombinant; pH 7.2, 25 °C; concentration(Eicosapentaenoic acid) 2e-06 to 0.00015 M, Km(Eicosapentaenoic acid) 1.2e-06 ± 1e-07 M
Ovis aries: prostaglandin-endoperoxide synthase (EC 1.14.99.1), PTGS1 (P05979). Source: Divergent cyclooxygenase responses to fatty acid structure and peroxide level in fish and mammalian prostaglandin H synthases (PMID 16770009).
  Reduced acceptor + Eicosapentaenoic acid + O2 => H2O + Unknown + Acceptor; tissue seminal vesicle; rate law Michaelis-Menten; pH 7.2, 25 °C; Km(Eicosapentaenoic acid) 3.1e-06 ± 3e-07 M, concentration(Eicosapentaenoic acid) 2e-06 to 0.00015 M
Salvelinus fontinalis: prostaglandin-endoperoxide synthase (EC 1.14.99.1), PGS-1 (Q9PTN3). Source: Divergent cyclooxygenase responses to fatty acid structure and peroxide level in fish and mammalian prostaglandin H synthases (PMID 16770009).
  Reduced acceptor + O2 + Eicosapentaenoic acid => Acceptor + Unknown + H2O; rate law Michaelis-Menten; recombinant; pH 7.2, 25 °C; concentration(Eicosapentaenoic acid) 2e-06 to 0.00015 M, Km(Eicosapentaenoic acid) 3.9e-05 ± 9e-06 M
Salvelinus fontinalis: prostaglandin-endoperoxide synthase (EC 1.14.99.1), PGS-2 (Q9PW89). Source: Divergent cyclooxygenase responses to fatty acid structure and peroxide level in fish and mammalian prostaglandin H synthases (PMID 16770009).
  O2 + Reduced acceptor + Eicosapentaenoic acid => Acceptor + H2O + Unknown; rate law Michaelis-Menten; recombinant; pH 7.2, 25 °C; concentration(Eicosapentaenoic acid) 2e-06 to 0.00015 M, Km(Eicosapentaenoic acid) 1.53e-05 ± 2.7e-06 M